MYT1L (myelin transcription factor 1-like)
Signalling relations curated in SPIKE. Organism: Homo sapiens.

Interacts with: TNIK (Y2H) [PMID 17145710]; CDC5L (Y2H) [PMID 17145710]; DISC1 (Y2H) [PMID 17145710]